thieno(2,3-c)isoquinolin-5-one
Bos taurus, Comparative Toxicogenomics Database, MeSH C475227

Thieno(2,3-c)isoquinolin-5-one results in decreased activity of protein:
- PARP1 (PMID 13679179)
